Reaction class: C1x-C2x:*-*:C1z+C5x-C2y+C5x; C1z-C2y:O1a-*:C1a+C1x+C1x-C1a+C1x+C2x
KEGG reaction class RC02488 (atom-type changes at the reaction centre, the different atoms and the matched atoms)

Substrate-product pairs:
* UWM6 / 2,3-Dehydro-UWM6

Reactions:
* UWM6 <=> 2,3-Dehydro-UWM6 + H2O (R09342)

Pathways:
* Biosynthesis of type II polyketide products (rn01057)
* Biosynthesis of secondary metabolites (rn01110)

Orthologs:
* oxygenase (K15927)
